YHAV-DEGRADATION-SUBSTRATE-RRNA (cpd28363) in ModelSEED biochemistry

Synonyms: YhaV endonuclease degradation substrate rRNA

MetaCyc YHAV-DEGRADATION-SUBSTRATE-RRNA

Consumed in:
- YHAV-DEGRADATION-SUBSTRATE-RRNA <=> 2 ssRNAs (rxn26428, EC 3.1.26.1)
- H2O + YHAV-DEGRADATION-SUBSTRATE-RRNA <=> 2 rRNA-fragments (rxn43009, EC 3.1.26.1)